Organism: Staphylococcus aureus (strain NCTC 8325 / PS 47)

Sub-pathway: 5-amino-1-(5-phospho-D-ribosyl)imidazole from N(2)-formyl-N(1)-(5-phospho-D-ribosyl)glycinamide
Step 1 of 2: Phosphoribosylformylglycinamidine synthase subunit PurL, gene purL (SAOUHSC_01013), UniProt Q2FZJ0, EC 6.3.5.3
  N(2)-formyl-N(1)-(5-phospho-beta-D-ribosyl)glycinamide + L-glutamine + ATP + H2O = 2-formamido-N(1)-(5-O-phospho-beta-D-ribosyl)acetamidine + L-glutamate + ADP + phosphate + H(+) [RHEA:17129]
  Location: Cytoplasm
  Function: Part of the phosphoribosylformylglycinamidine synthase complex involved in the purines biosynthetic pathway. Catalyzes the ATP-dependent conversion of formylglycinamide ribonucleotide (FGAR) and glutamine to yield formylglycinamidine ribonucleotide (FGAM) and glutamate. The FGAM synthase complex is composed of three subunits. PurQ produces an ammonia molecule by converting glutamine to glutamate. PurL transfers the ammonia molecule to FGAR to form FGAM in an ATP-dependent manner. PurS interacts with PurQ and PurL and is thought to assist in the transfer of the ammonia molecule from PurQ to PurL.
  Evidence for the pathway: by sequence model
Step 1 of 2: Phosphoribosylformylglycinamidine synthase subunit PurQ, gene purQ (SAOUHSC_01012), UniProt Q2FZJ1, EC 6.3.5.3, 3.5.1.2
  N(2)-formyl-N(1)-(5-phospho-beta-D-ribosyl)glycinamide + L-glutamine + ATP + H2O = 2-formamido-N(1)-(5-O-phospho-beta-D-ribosyl)acetamidine + L-glutamate + ADP + phosphate + H(+) [RHEA:17129]
  L-glutamine + H2O = L-glutamate + NH4(+) [RHEA:15889]
  Location: Cytoplasm
  Function: Part of the phosphoribosylformylglycinamidine synthase complex involved in the purines biosynthetic pathway. Catalyzes the ATP-dependent conversion of formylglycinamide ribonucleotide (FGAR) and glutamine to yield formylglycinamidine ribonucleotide (FGAM) and glutamate. The FGAM synthase complex is composed of three subunits. PurQ produces an ammonia molecule by converting glutamine to glutamate. PurL transfers the ammonia molecule to FGAR to form FGAM in an ATP-dependent manner. PurS interacts with PurQ and PurL and is thought to assist in the transfer of the ammonia molecule from PurQ to PurL.
  Evidence for the pathway: by sequence model
Step 2 of 2: Phosphoribosylformylglycinamidine cyclo-ligase, gene purM (SAOUHSC_01015), UniProt Q2FZI8, EC 6.3.3.1
  2-formamido-N(1)-(5-O-phospho-beta-D-ribosyl)acetamidine + ATP = 5-amino-1-(5-phospho-beta-D-ribosyl)imidazole + ADP + phosphate + H(+) [RHEA:23032]
  Location: Cytoplasm
  Evidence for the pathway: by sequence model

Sub-pathway: 5-amino-1-(5-phospho-D-ribosyl)imidazole-4-carboxamide from 5-amino-1-(5-phospho-D-ribosyl)imidazole-4-carboxylate
Step 1 of 2: Phosphoribosylaminoimidazole-succinocarboxamide synthase, gene purC (SAOUHSC_01010), UniProt Q2FZJ3, EC 6.3.2.6
  5-amino-1-(5-phospho-D-ribosyl)imidazole-4-carboxylate + L-aspartate + ATP = (2S)-2-[5-amino-1-(5-phospho-beta-D-ribosyl)imidazole-4-carboxamido]succinate + ADP + phosphate + 2 H(+) [RHEA:22628]
  Evidence for the pathway: by sequence model
Step 2 of 2: Adenylosuccinate lyase, gene purB (SAOUHSC_02126), UniProt Q2G2S0, EC 4.3.2.2
  N(6)-(1,2-dicarboxyethyl)-AMP => fumarate + AMP [RHEA:16853]
  (2S)-2-[5-amino-1-(5-phospho-beta-D-ribosyl)imidazole-4-carboxamido]succinate => 5-amino-1-(5-phospho-beta-D-ribosyl)imidazole-4-carboxamide + fumarate [RHEA:23920]

Sub-pathway: 5-formamido-1-(5-phospho-D-ribosyl)imidazole-4-carboxamide from 5-amino-1-(5-phospho-D-ribosyl)imidazole-4-carboxamide (10-formyl THF route)
Step 1 of 1: Bifunctional purine biosynthesis protein PurH, gene purH (SAOUHSC_01017), UniProt Q2FZI6, EC 2.1.2.3, 3.5.4.10
  (6R)-10-formyltetrahydrofolate + 5-amino-1-(5-phospho-beta-D-ribosyl)imidazole-4-carboxamide = 5-formamido-1-(5-phospho-D-ribosyl)imidazole-4-carboxamide + (6S)-5,6,7,8-tetrahydrofolate [RHEA:22192]
  IMP + H2O = 5-formamido-1-(5-phospho-D-ribosyl)imidazole-4-carboxamide [RHEA:18445]
  Evidence for the pathway: by sequence model

Sub-pathway: IMP from 5-formamido-1-(5-phospho-D-ribosyl)imidazole-4-carboxamide
Step 1 of 1: Bifunctional purine biosynthesis protein PurH, gene purH (SAOUHSC_01017), UniProt Q2FZI6, EC 2.1.2.3, 3.5.4.10
  (6R)-10-formyltetrahydrofolate + 5-amino-1-(5-phospho-beta-D-ribosyl)imidazole-4-carboxamide = 5-formamido-1-(5-phospho-D-ribosyl)imidazole-4-carboxamide + (6S)-5,6,7,8-tetrahydrofolate [RHEA:22192]
  IMP + H2O = 5-formamido-1-(5-phospho-D-ribosyl)imidazole-4-carboxamide [RHEA:18445]
  Evidence for the pathway: by sequence model

Pathway: IMP biosynthesis via de novo pathway (purine metabolism) in Staphylococcus aureus (strain NCTC 8325 / PS 47).
